Organism: Homo sapiens
Category: Drug Action

## Compounds and other labels in the diagram
Ranolazine

Pathway: Ranolazine Drug Metabolism Action Pathway (PW144372)